Octapeptides (cpd27715) in ModelSEED biochemistry

Synonyms: an octapeptide

MetaCyc Octapeptides

Formed in:
- mitochondrial-intermediate-protein <=> Octapeptides + mature-protein (rxn18151, EC 3.4.24.59)
- H2O + MPP-processed-mitochonrial-proteins <=> Octapeptides + Processed-Mitochondrial-Proteins (rxn43060, EC 3.4.24.59)